Biosynthesis pathway of gentamicin C complex in M
Exclusive Production of Gentamicin C1a from Micromonospora purpurea by Metabolic Engineering. Zeng Wei, et al. Antibiotics (Basel). 2019 Dec;8(4):267. PMC6963548, F2

Biosynthesis pathway of gentamicin C complex in M. purpurea. There are two main pathways starting from gentamicin X2: (1) GenK→GenQ→GenB1→GenP→GenB2→GenL pathway produces gentamicin C2a, C2, and C1; (2) GenQ→GenB1→GenP→GenL pathway produces gentamicin C1a and C2b. By knocking out both GenK and GenL, a strain exclusively producing gentamicin C1a can be obtained, as shown in the figure.

Automatic matches of the figure's words to Homo sapiens gene names (unchecked): GNPDA1, GEN1, LYST, C2
